Sodium- and chloride-dependent betaine transporter (gene SLC6A12, UniProt P48065, HMDBP02695, locus 12p13); also called BGT-1, Na(+)/Cl(-) betaine/GABA transporter, Solute carrier family 6 member 12

Organism: Homo sapiens
Location: Membrane; Multi-pass membrane protein
General function: Involved in gamma-aminobutyric acid:sodium symporter ac
Specific function: Transports betaine and GABA. May have a role in regulation of GABAergic transmission in the brain through the reuptake of GABA into presynaptic terminals, as well as in osmotic regulation.
Domains: SNF (PF00209)

Associated metabolites
Sodium; Betaine (PMID 11380820)

Gene Ontology
Biological process: transmembrane transport; response to organic substance; neurotransmitter secretion; amino acid transport; cellular hyperosmotic response; cellular water homeostasis
Cellular component: integral to plasma membrane; plasma membrane; integral to membrane
Component: integral to plasma membrane; membrane part; integral to membrane; intrinsic to membrane; membrane; cell part
Function: substrate-specific transmembrane transporter activity; gamma-aminobutyric acid:sodium symporter activity; sodium:amino acid symporter activity; organic acid:sodium symporter activity; neurotransmitter:sodium symporter activity; neurotransmitter transporter activity; organic acid transmembrane transporter activity; transmembrane transporter activity; transporter activity
Molecular function: neurotransmitter:sodium symporter activity; gamma-aminobutyric acid:sodium symporter activity
Process: neurotransmitter transport; establishment of localization; transport

References
PMID 14702039, PMID 15489334, PMID 16541075, PMID 7589472, PMID 7861179